Testosterone
Sparus aurata, Comparative Toxicogenomics Database, MeSH D013739

Effects on cell and tissue processes:
- [bisphenol A affects steroid biosynthetic process] which results in increased abundance of Testosterone, in Plasma (PMID 31658598)
